SET
Type: protein
Organism: Homo sapiens
Identifier: Q01105-2
Protein name: Protein SET

Curated causal relations that act on it:
CSNK2A1 (Casein kinase II subunit alpha) down-regulates SET by phosphorylation at Ser9 (SAPAAKVsKKELNSN).
  Evidence (PMID 23374587; Homo sapiens, neuron, brain; The effect has been demonstrated using Q01105-2): Ckii-mediated phosphorylation at ser9 hinders nuclear import of set

CSNK2A2 (Casein kinase II subunit alpha') down-regulates SET by phosphorylation at Ser9 (SAPAAKVsKKELNSN).
  Evidence (PMID 23374587; Homo sapiens; The effect has been demonstrated using Q01105-2): Ckii-mediated phosphorylation at ser9 hinders nuclear import of set

CSNK2B (Casein kinase II subunit beta) down-regulates SET by phosphorylation at Ser9 (SAPAAKVsKKELNSN).
  Evidence (PMID 23374587; Homo sapiens, neuron, brain; The effect has been demonstrated using Q01105-2): Ckii-mediated phosphorylation at ser9 hinders nuclear import of set